# ATP-dependent RNA helicase DHX33
KEGG ortholog K17820
Symbol: DHX33
EC: 5.6.2.6

## Pathways
* NOD-like receptor signaling pathway (map04621)

## Functional classification
* KEGG Orthology (KO) > Brite Hierarchies > Protein families: genetic information processing > Ribosome biogenesis
* Enzymes > 5. Isomerases > 5.6  Isomerases altering macromolecular conformation > 5.6.2  Enzymes altering nucleic acid conformation > 5.6.2.6  RNA 3'-5' helicase
* Ribosome biogenesis > Eukaryotic type > Other ribosome biogenesis factors > Helicases

## Genes in model organisms
* Homo sapiens (human): DHX33
* Mus musculus (house mouse): Dhx33
* Drosophila melanogaster (fruit fly): ath
* Rattus norvegicus (rat): Dhx33
* Danio rerio (zebrafish): dhx33

## Cross-references
* GO: 0034458 0000182

## References
* Zhang Y et al. Identification of DHX33 as a mediator of rRNA synthesis and cell growth. Mol Cell Biol 31:4676-91 (2011) PMID:21930779
